acetyl-andilesin A (cpd34785) in ModelSEED biochemistry

formula C27H34O7, charge 0, mass 470.561; SMILES CC(=O)O[C@@H]1[C@@H]2C(=O)OC[C@@]23[C@]24CC[C@H]5C(C)(C)OC(=O)C=C[C@]5(C)[C@@H]2C[C@]3(C)C(=O)[C@@]1(C)C4; InChIKey YSZFXAVEXUBSAP-TWKMXCIFSA-N

MetaCyc CPD-17340

Formed in:
- Acetyl-CoA + andilesin A <=> CoA + acetyl-andilesin A (rxn45901)
Consumed in:
- acetyl-andilesin A => Acetate + H+ + andilesin B (rxn43605)